DNMT3B (Homo sapiens): relations recorded in Recon X
The pairs below are inferred automatically from reactions and complexes. Any citations are for those, not for the pair itself.

DNMT3B controls consumption of L-adenosylselenomethionine; S-adenosyl-L-methionine [PMID 1594447]; deoxyribonucleic acid [PMID 1594447].
DNMT3B controls production of DNA 5-methylcytosine [PMID 1594447]; L-adenosylselenohomocysteine; S-adenosyl-L-homocysteine [PMID 1594447].